One subsystem of OptFlux repository model iCyj826, a genome-scale metabolic model of an organism that the file does not name: 1 reaction and 10 genes.
The model file names no subsystems; reactions are grouped by the subsystem or pathway that their identifiers have in BiGG, VMH, KEGG or MetaCyc, so a group may be only a fragment of its pathway.

1. fatty-acid--CoA ligase (decanoate), peroxisomal, EC 6.2.1.3
   H+ + ATP + CoA + Decanoate => PPi + AMP + Decanoyl-CoA  (cytosol)
   Genes: Cyan7822_0163 or Cyan7822_4842 or Cyan7822_5813 or Cyan7822_5861 or Cyan7822_5887 or Cyan7822_5889 or Cyan7822_5976 or Cyan7822_5977 or Cyan7822_5978 or Cyan7822_5886

Genes: Cyan7822_0163, Cyan7822_4842, Cyan7822_5813, Cyan7822_5861, Cyan7822_5887, Cyan7822_5889, Cyan7822_5976, Cyan7822_5977, Cyan7822_5978, Cyan7822_5886

Subsystem: fatty acid salvage